Lipoamide acyltransferase component of branched-chain alpha-keto acid dehydrogenase complex, mitochondrial (gene DBT, UniProt P11181, BMDBP00786)

Organism: Bos taurus
Type: enzyme
EC: 2.3.1.168
General function: Energy production and conversion
Specific function: The branched-chain alpha-keto dehydrogenase complex catalyzes the overall conversion of alpha-keto acids to acyl-CoA and CO(2). It contains multiple copies of three enzymatic components: branched-chain alpha-keto acid decarboxylase (E1), lipoamide acyltransferase (E2) and lipoamide dehydrogenase (E3). Within this complex, the catalytic function of this enzyme is to accept, and to transfer to coenzyme A, acyl groups that are generated by the branched-chain alpha-keto acid decarboxylase component.

Reactions:
S-(3-Methylbutanoyl)-dihydrolipoamide-E + Coenzyme A => Isovaleryl-CoA + Dihydrolipoamide
S-(2-Methylpropionyl)-dihydrolipoamide-E + Coenzyme A => Isobutyryl-CoA + Dihydrolipoamide
2-Ketobutyric acid + Coenzyme A + NAD => Propionyl-CoA + NADH

Associated metabolites:
Lipoic acid